Transport, Outer Membrane in Shigella boydii CDC 3083-94
Subsystem of iSbBS512_1146, a genome-scale metabolic model of Shigella boydii CDC 3083-94. It holds 28 reactions and 13 genes.

- N-Acetylneuraminate [extracellular space] ⇌ N-Acetylneuraminate [periplasm]. N-acetylneuraminate transport via diffusion (extracellular to periplasm), encoded by ompF or ompC.
- Adenosine [extracellular space] ⇌ Adenosine [periplasm]. Adenosine transport via diffusion (extracellular to periplasm), encoded by tsx.
- Aerobactin minus Fe3 [periplasm] + H+ [periplasm] → Aerobactin minus Fe3 [extracellular space] + H+ [cytosol]. Aerobactin secretion (to extracellular), no gene assigned.
- Aerobactin [extracellular space] + H+ [periplasm] → Aerobactin [periplasm] + H+ [cytosol]. Aerobactin transport via ton system (extracellular), no gene assigned.
- Coprogen [extracellular space] + H+ [periplasm] → Coprogen [periplasm] + H+ [cytosol]. Coprogen transport via ton system (extracellular), encoded by fhuE and (tonB and exbD and exbB).
- Deoxycytidine [extracellular space] ⇌ Deoxycytidine [periplasm]. Deoxycytidine transport via diffusion (extracellular to periplasm), encoded by tsx.
- Dodecanoate (n-C12:0) [extracellular space] → Dodecanoate (n-C12:0) [periplasm]. Fatty acid (dodecanoate) transport via facilitated irreversible diffusion (extracellular to periplasm), encoded by SbBS512_E2724.
- Deoxyuridine [extracellular space] ⇌ Deoxyuridine [periplasm]. Deoxyuridine transport via diffusion (extracellular to periplasm), encoded by tsx.
- Ferric 2,3-dihydroxybenzoylserine [extracellular space] + H+ [periplasm] → Ferric 2,3-dihydroxybenzoylserine [periplasm] + H+ [cytosol]. Ferric 2,3-dihydroxybenzoylserine transport via ton system (extracellular), encoded by SbBS512_E2545 and tonB and exbD and exbB.
- Ferrichrome [extracellular space] + H+ [periplasm] → Ferrichrome [periplasm] + H+ [cytosol]. Ferrichrome transport via ton system (extracellular), encoded by fhuA and (tonB and exbD and exbB).
- Fe(III)hydroxamate [extracellular space] + H+ [periplasm] → Fe(III)hydroxamate [periplasm] + H+ [cytosol]. Fe(III)hydroxamine transport via ton system (extracellular), encoded by fhuA and (tonB and exbD and exbB).
- Fe-enterobactin [extracellular space] + H+ [periplasm] → Fe-enterobactin [periplasm] + H+ [cytosol]. Fe-enterobactin transport via ton system (extracellular), encoded by fepA and (tonB and exbD and exbB).
- Generic ferrioxamine-Fe-III [extracellular space] + H+ [periplasm] → Generic ferrioxamine-Fe-III [periplasm] + H+ [cytosol]. Ferroxamine transport via ton system (extracellular), encoded by fhuA and (tonB and exbD and exbB).
- Deoxyadenosine [extracellular space] ⇌ Deoxyadenosine [periplasm]. Deoxyadenosine transport via diffusion (extracellular to periplasm), encoded by tsx.
- Guanine [extracellular space] ⇌ Guanine [periplasm]. Guanine transport via diffusion (extracellular to periplasm), encoded by tsx.
- Hexadecanoate (n-C16:0) [extracellular space] → Hexadecanoate (n-C16:0) [periplasm]. Hexadecanoate transport via facilitated irreversible diffusion (extracellular to periplasm), encoded by SbBS512_E2724.
- Hexadecenoate (n-C16:1) [extracellular space] → Hexadecenoate (n-C16:1) [periplasm]. Hexadecenoate transport via facilitated irreversible diffusion (extracellular to periplasm), encoded by SbBS512_E2724.
- Inosine [extracellular space] ⇌ Inosine [periplasm]. Inosine transport via diffusion (extracellular to periplasm), encoded by tsx.
- Myo-Inositol hexakisphosphate [extracellular space] → Myo-Inositol hexakisphosphate [periplasm]. Myo-inositol phosphate transport via diffusion (extracellular to periplasm), no gene assigned.
- Novobiocin [extracellular space] ⇌ Novobiocin [periplasm]. Novobiocin transport via diffusion (extracellular to periplasm), spontaneous (no gene).
- Octadecanoate (n-C18:0) [extracellular space] → Octadecanoate (n-C18:0) [periplasm]. Octadecanoate transport via facilitated irreversible diffusion (extracellular to periplasm), encoded by SbBS512_E2724.
- Octadecenoate (n-C18:1) [extracellular space] → Octadecenoate (n-C18:1) [periplasm]. Octadecenoate (n-C18:1) transport via facilitated irreversible diffusion (extracellular to periplasm), encoded by SbBS512_E2724.
- Protoheme [periplasm] → Protoheme [extracellular space]. Protoheme transport irreversible out via diffusion (periplasm to extracellular), no gene assigned.
- Rifampin [extracellular space] ⇌ Rifampin [periplasm]. Rifampin transport via diffusion (extracellular to periplasm), spontaneous (no gene).
- Uridine [extracellular space] ⇌ Uridine [periplasm]. Uridine transport via diffusion (extracellular to periplasm), encoded by tsx.
- Tetradecanoate (n-C14:0) [extracellular space] → Tetradecanoate (n-C14:0) [periplasm]. Tetradecanoate transport via facilitated irreversible diffusion (extracellular to periplasm), encoded by SbBS512_E2724.
- Tetradecenoate (n-C14:1) [extracellular space] → Tetradecenoate (n-C14:1) [periplasm]. Tetradecenoate transport via facilitated irreversible diffusion (extracellular to periplasm), encoded by SbBS512_E2724.
- 4-Hydroxyphenylacetate [extracellular space] ⇌ 4-Hydroxyphenylacetate [periplasm]. 4-hydroxyphenylacetate transport via diffusion (extracellular to periplasm), encoded by phoE or ompF or ompN or ompC.